A biochemical reaction

Equation:
(2E)-Octadecenoyl-[acp] + NADH + H+ <=> Octadecanoyl-[acyl-carrier protein] + NAD+

Compounds:
  NAD+ (C00003, C21H28N7O14P2)
  NADH (C00004, C21H29N7O14P2)
  H+ (C00080, H)
  Octadecanoyl-[acyl-carrier protein] (C04088, C18H35OSR)
  (2E)-Octadecenoyl-[acp] (C16221, C18H33OSR)

Substrate-product pairs:
  NAD+ / NADH (RC00001)
  Octadecanoyl-[acyl-carrier protein] / (2E)-Octadecenoyl-[acp] (RC00052)

Pathways:
  Fatty acid biosynthesis (map00061)
  Metabolic pathways (map01100)
  Fatty acid metabolism (map01212)

Name of this reaction: octadecanoyl-[acp]:NAD+ trans-2-oxidoreductase
KEGG reaction R07765

Enzymes:
  enoyl-[acyl-carrier-protein] reductase (NADH) (EC 1.3.1.9)
  (EC 1.3.1.-)
  (EC 2.3.1.-)

Orthologs:
  enoyl-[acyl-carrier protein] reductase I (fabI, K00208): Arabidopsis MOD1; E. coli fabI
  enoyl-[acyl-carrier protein] reductase II (fabK, K02371)
  fatty acid synthase, bacteria type (fas, K11533)
